MNXR196435: naphthalene-1,2,4,8-tetrol:oxygen oxidoreductase

Reaction: 2 3,5-dihydroxy-1,4-naphthoquinone (MNXM1369289) + 2 H(+) (MNXM1) + 2 H2O (WATER) = 2 naphthalene-1,2,4,8-tetrol (MNXM162414) + O2 (MNXM735438)
Mass and charge balanced.
Compounds:
- 3,5-dihydroxy-1,4-naphthoquinone (MNXM1369289; chebi:58026), C10H5O4, charge -1, SMILES O=C1C=C([O-])C(=O)C2=C1C=CC=C2O
- H(+) (MNXM1; mnx:PROTON), H, charge 1, SMILES [H+]
- H2O (WATER; mnx:WATER), H2O, charge 0, SMILES [H]O[H]
- naphthalene-1,2,4,8-tetrol (MNXM162414; chebi:133723), C10H8O4, charge 0, SMILES OC1=CC(O)=C(O)C2=C(O)C=CC=C12
- O2 (MNXM735438; chebi:15379), O2, charge 0, SMILES O=O
EC numbers: 1.17.3.4 (juglone 3-hydroxylase)

The same reaction in each source database:
- KEGG R11496 (naphthalene-1,2,4,8-tetrol:oxygen oxidoreductase): 2 Naphthalene-1,2,4,8-tetrol + Oxygen <=> 2 3,5-Dihydroxy-1,4-naphthoquinone + 2 H2O
- MetaCyc RXN-18103: dioxygen + 2 3,5-dihydroxy-1,4-naphthoquinol => 2 3,5-dihydroxy-1,4-naphthoquinone + 2 H2O + 2 H+
- Rhea 50752: 2 naphthalene-1,2,4,8-tetrol + O2 = 2 3,5-dihydroxy-1,4-naphthoquinone + 2 H2O + 2 H(+)
